# Dihydrocapsaicin
KEGG compound C16952

Properties
- Formula: C18H29NO3
- Exact mass: 307.2147
- Mol weight: 307.43

Classification
- Lipids > FA  Fatty acyls > FA08 Fatty amides > FA0802 N-acyl amines
- Phytochemical compounds > Amino acid related compounds > Others > Capsaicinoids and derivatives

Cross-references
- CAS: 19408-84-5
- PubChem: 96023439
- ChEBI: 46932
- LIPIDMAPS: LMFA08020318
- NIKKAJI: J126.282C
